Organism: Pyrococcus furiosus (strain ATCC 43587 / DSM 3638 / JCM 8422 / Vc1)

Member: GTP-dependent dephospho-CoA kinase, gene PF0254, UniProt Q8U441, EC 2.7.1.237
  3'-dephospho-CoA + GTP = GDP + CoA + H(+) [RHEA:61156]
  Evidence for the pathway: by sequence model
Member: Phosphopantetheine adenylyltransferase, gene coaD (PF1084), UniProt Q8U1X0, EC 2.7.7.3
  (R)-4'-phosphopantetheine + ATP + H(+) = 3'-dephospho-CoA + diphosphate [RHEA:19801]
  Location: Cytoplasm
  Function: Reversibly transfers an adenylyl group from ATP to 4'-phosphopantetheine, yielding dephospho-CoA (dPCoA) and pyrophosphate.
  Evidence for the pathway: by sequence model
Member: Probable L-aspartate decarboxylase, gene mfnA (PF1159), UniProt Q8U1P6, EC 4.1.1.11
  L-aspartate + H(+) = beta-alanine + CO2 [RHEA:19497]
  Cofactors: pyridoxal 5'-phosphate
  Function: Catalyzes the decarboxylation of L-aspartate to produce beta-alanine.
  Evidence for the pathway: by sequence model
Member: 3-methyl-2-oxobutanoate hydroxymethyltransferase, gene panB (PF1143), UniProt Q8U1R2, EC 2.1.2.11
  (6R)-5,10-methylene-5,6,7,8-tetrahydrofolate + 3-methyl-2-oxobutanoate + H2O = 2-dehydropantoate + (6S)-5,6,7,8-tetrahydrofolate [RHEA:11824]
  Cofactors: Mg(2+)
  Location: Cytoplasm
  Function: Catalyzes the reversible reaction in which hydroxymethyl group from 5,10-methylenetetrahydrofolate is transferred onto alpha-ketoisovalerate to form ketopantoate.
  Evidence for the pathway: by sequence model

Pathway: coenzyme A biosynthesis (cofactor biosynthesis) in Pyrococcus furiosus (strain ATCC 43587 / DSM 3638 / JCM 8422 / Vc1).
